SynGO synapse annotation of Uba52
GO-CAM causal activity model. Organism: Mus musculus.
Rationale: 14/5/2018 Pim rule: NAS_CPLX_1 rationale: Polyribosomes are present in dendritic spines (PMID:12165474, electron microscopy). RL40 is a generally accepted constituent of the ribosome. No functions of RL40 are known independent from the ribosomal complex. Inference to term 'ribosome (GO:0005840)' part_of 'postsynapse (GO:0098794)' is trivial. C_ref CC: PMID:12165474 (dendritic spine head) P_inf CC: SynGO ID #608 P_inf CC additional: - Biesemann et al.(2014), PMID:24413018, TableS1, prep:synapse - Takamori et al.(2006), PMID:17110340, TableS1, prep:sv - Distler et al.(2014), PMID:25211037, Table S1, prep:synapse - Fernandez et al.(2009), PMID:19455133, TableS1, prep:psd Complex membership: RL40 protein is a fixed member of the 60S ribosomal subunit complex. - Shown in crystal structure (PMID:28138070, see Fig.1, name: el40) - GO annotations to 'structural constituent of ribosome' (ISO and IEA). Experimental description: Briefly adult mouse brains (2-16 months, 20 animals, 10 g wet weight) were homogenized ... p. 915
Gene products: Uba52

Annotated activities:
1. activity of Uba52 [author statement without traceable support: PMID 16452087]
   occurs in: ribosome (part of postsynapse) [PMID 16452087]